EC 3.1.1.27: 4-pyridoxolactonase

Reaction catalysed:
- 4-pyridoxolactone + H2O = 4-pyridoxate + H(+)
Class: Hydrolases (EC 3.-.-.-) > Acting on ester bonds (EC 3.1.-.-) > Carboxylic ester hydrolases (EC 3.1.1.-)
Rhea reactions: 4-pyridoxolactone + H2O = 4-pyridoxate + H(+) (RHEA:14301)
Cofactors recorded on its proteins: Zn(2+) (1)
Pathways recorded on its proteins:
- Cofactor degradation; B6 vitamer degradation; 4-pyridoxate from pyridoxal (1)

Swiss-Prot proteins (1 in 1 organisms):
- Mesorhizobium japonicum (strain LMG 29417 / CECT 9101 / MAFF 303099) (Mesorhizobium loti (strain MAFF 303099)): mlr6805 (Q988B9)
